Reaction: XIAP + Caspase-9 cleaved <-> Caspase-9 cleaved-XIAP complex (SABIO-RK)

Homo sapiens: enzyme, CASP9 (P55211), CASP9 (P55211), XIAP (P98170), XIAP (P98170). Source: Mathematical modeling identifies inhibitors of apoptosis as mediators of positive feedback and bistability (PMID 16978046).
  - XIAP + Caspase-9 cleaved => Caspase-9 cleaved-XIAP complex